fructose degradation (MetaCyc pathway; reactions matched in BKMS-react)

1. ATP + D-fructose 1-phosphate = ADP + D-fructose 1,6-bisphosphate
   enzyme: 1-phosphofructokinase (EC 2.7.1.56) [Escherichia coli K-12 fruK; Bacillus subtilis subsp. subtilis str. 168 fruK]; 6-phosphofructokinase (EC 2.7.1.11) [Homo sapiens PFKL, PFKM, PFKP; Mus musculus Pfkl, Pfkm, Pfkp; Saccharomyces cerevisiae S288C PFK1, PFK2; Escherichia coli K-12 pfkA, pfkB; Arabidopsis thaliana PFK1, PFK2, PFK3, PFK4, PFK5, PFK6, PFK7; Bacillus subtilis subsp. subtilis str. 168 pfkA]
   note: natural substrates
   ids: KEGG R02071; MetaCyc 1PFRUCTPHOSN-RXN; BRENDA BR47787
Gene names in square brackets are Swiss-Prot proteins with that EC number.